MNXR207289: reaction in the MetaNetX namespace

Reaction: hydrogencarbonate (MNXM1094693) [side 1] + 2,4-dinitrophenyl-S-glutathione (MNXM1101886) [side 1] + prostaglandin-g2 (MNXM1560470) [side 2] = hydrogencarbonate (MNXM1094693) [side 2] + 2,4-dinitrophenyl-S-glutathione (MNXM1101886) [side 2] + prostaglandin-g2 (MNXM1560470) [side 1]
Mass and charge balanced. Transport between compartments.

The same reaction in each source database:
- VMH r2300: Bicarbonate [cytosol] + 1-(S-Glutathionyl)-2,4-Dinitrobenzene [cytosol] + prostaglandin-g2 [extracellular] => Bicarbonate [extracellular] + 1-(S-Glutathionyl)-2,4-Dinitrobenzene [extracellular] + prostaglandin-g2 [cytosol]
